30-hydroxyobtusifoliol (cpd33783) in ModelSEED biochemistry

formula C30H50O2, charge 0, mass 442.724; SMILES C=C(CC[C@@H](C)[C@H]1CC[C@@]2(CO)C3=C(CC[C@]12C)[C@@]1(C)CC[C@H](O)[C@@H](C)[C@@H]1CC3)C(C)C; InChIKey NLRBCQBDLKXHQX-OKTBDYBISA-N

MetaCyc CPD-21438

Formed in:
- O2 + Obtusifoliol + Reduced flavin <=> H2O + H+ + Flavin + 30-hydroxyobtusifoliol (rxn45749)
Consumed in:
- O2 + Reduced flavin + 30-hydroxyobtusifoliol <=> 2 H2O + H+ + Flavin + 30-oxoobtusifoliol (rxn48011)